Ortholog: chondroitin 4-sulfotransferase 12
KEGG ortholog K04742
Symbol: CHST12
EC: 2.8.2.5

Reactions catalysed
  3'-Phosphoadenylyl sulfate + Chondroitin <=> Adenosine 3',5'-bisphosphate + Chondroitin 4-sulfate (R02180)

Pathways
  Glycosaminoglycan biosynthesis - chondroitin sulfate / dermatan sulfate (map00532)

Functional classification
  KEGG Orthology (KO) > Brite Hierarchies > Protein families: metabolism > Glycosyltransferases
  Enzymes > 2. Transferases > 2.8  Transferring sulfur-containing groups > 2.8.2  Sulfotransferases > 2.8.2.5  chondroitin 4-sulfotransferase
  Glycosyltransferases > Unclassified > Sulfotransferases

Genes in model organisms
  Homo sapiens (human): CHST12
  Mus musculus (house mouse): Chst12
  Rattus norvegicus (rat): Chst12
  Danio rerio (zebrafish): 100536144, chst12b.5, chst12a, chst12b.1, chst12b.4, chst12b.6

Cross-references
  GO: 0047756

References
  Hiraoka N et al. Molecular cloning and expression of two distinct human chondroitin 4-O-sulfotransferases that belong to the HNK-1 sulfotransferase gene family. J Biol Chem 275:20188-96 (2000) doi:10.1074/jbc.M002443200
